MNXR169922: glucosinolate gamma-glutamyl hydrolase

Reaction: an S-[(1E)-1-(hydroxyimino)-omega-(methylsulfanyl)alkyl]-L-glutathione + H2O = an S-[(1E)-1-(hydroxyimino)-omega-(methylsulfanyl)alkyl]-L-cysteinylglycine + L-glutamate
Not balanced or not checked.
Compounds:
- an S-[(1E)-1-(hydroxyimino)-omega-(methylsulfanyl)alkyl]-L-glutathione (MNXM1088850; rheaP:13138)
- H2O (WATER; mnx:WATER), H2O, charge 0, SMILES [H]O[H]
- an S-[(1E)-1-(hydroxyimino)-omega-(methylsulfanyl)alkyl]-L-cysteinylglycine (MNXM1088860; rheaP:13355)
- L-glutamate (MNXM741173; chebi:29985), C5H8NO4, charge -1, SMILES [NH3+][C@@H](CCC(=O)[O-])C(=O)[O-]
EC numbers: 3.4.19.16 (glucosinolate gamma-glutamyl hydrolase)

The same reaction in each source database:
- Rhea 52756: an S-[(1E)-1-(hydroxyimino)-omega-(methylsulfanyl)alkyl]-L-glutathione + H2O = an S-[(1E)-1-(hydroxyimino)-omega-(methylsulfanyl)alkyl]-L-cysteinylglycine + L-glutamate
